Glycogen biosynthesis in Xanthomonas euvesicatoria pv. vesicatoria (strain 85-10) (Xanthomonas campestris pv. vesicatoria)

Class: Glycan biosynthesis

Member: Glycogen synthase, gene glgA (XCV0451), UniProt Q3BYI1, EC 2.4.1.21
  [(1->4)-alpha-D-glucosyl](n) + ADP-alpha-D-glucose = [(1->4)-alpha-D-glucosyl](n+1) + ADP + H(+) [RHEA:18189]
  Evidence for the pathway: by sequence model
Member: 1,4-alpha-glucan branching enzyme GlgB 1, gene glgB1 (XCV0141), UniProt Q3BZE1, EC 2.4.1.18
  Transfers a segment of a (1->4)-alpha-D-glucan chain to a primary hydroxy group in a similar glucan chain.
  Evidence for the pathway: by sequence model
Member: 1,4-alpha-glucan branching enzyme GlgB 2, gene glgB2 (XCV0452), UniProt Q3BYI0, EC 2.4.1.18
  Transfers a segment of a (1->4)-alpha-D-glucan chain to a primary hydroxy group in a similar glucan chain.
  Evidence for the pathway: by sequence model
